Alantolactone
KEGG compound C09289

Properties
* Formula: C15H20O2
* Exact mass: 232.1463
* Mol weight: 232.32

Classification
* Lipids > PR  Prenol lipids > PR01 Isoprenoids > PR0103 C15 isoprenoids (sesquiterpenes) > PR010319 Eudesmane sesquiterpenoids
* Phytochemical compounds > Terpenoids > Sesquiterpenoids (C15) > Eudesmanes

Cross-references
* CAS: 546-43-0
* PubChem: 11480
* ChEBI: 2540
* LIPIDMAPS: LMPR0103190013
* KNApSAcK: C00012893
* NIKKAJI: J13.573I
